Organism: Escherichia coli K-12
Cofactors: Magnesium
EC: 2.3.1.40; 6.2.1.20

## Reactions catalysed
Caprylic acid + a holo-[acyl-carrier protein] + Adenosine triphosphate => Octanoyl-[acyl-carrier protein]  + Adenosine monophosphate + Pyrophosphate

## Function
Involved in transferase activity, transferring acyl groups. Plays a role in lysophospholipid acylation. Transfers fatty acids to the 1-position via an enzyme-bound acyl-ACP intermediate in the presence of ATP and magnesium. Its physiological function is to regenerate phosphatidylethanolamine from 2-acyl-glycero-3-phosphoethanolamine (2-acyl-GPE) formed by transacylation reactions or degradation by phospholipase A1.

Enzyme or complex: 2-acylglycerophosphoethanolamine acyltransferase / acyl-ACP synthetase (Bifunctional protein aas, aas, UniProt P31119)